Retsat, retinol saturase (all trans retinol 13,14 reductase) (Rattus norvegicus)

Lipid-related gene in the LIPID MAPS Proteome Database (LMP012975). Gene ID 246298. UniProt Q8VHE9.

Synonyms: Rmt7;
Alternate names: all-trans-retinol 13,14-reductase; RMT-7; hypothetical protein RMT-7; all-trans-13,14-dihydroretinol saturase; PPAR-alpha-regulated and starvation-induced gene protein;
Map Location: 4q33
EC Number: 1.3.99.23
Summary: mRNA displays differential expression in methylnitrosourea-induced mammary carcinomas [RGD, Feb 2006]
Catalytic Activity: All-trans-13,14-dihydroretinol + acceptor = all-trans-retinol + reduced acceptor.
Cofactor: Name=NAD(+); Xref=ChEBI:CHEBI:57540; Evidence={ECO:0000250}; Name=NADP(+); Xref=ChEBI:CHEBI:58349; Evidence={ECO:0000250}; Name=FAD; Xref=ChEBI:CHEBI:57692; Evidence={ECO:0000250};
Cofactor: Name=NAD(+); Xref=ChEBI:CHEBI:57540; Evidence= ; Name=NADP(+); Xref=ChEBI:CHEBI:58349; Evidence= ; Name=FAD; Xref=ChEBI:CHEBI:57692; Evidence= ;
Function: Retinol saturase carrying out the saturation of the 13- 14 double bond of all-trans-retinol to produce all-trans-13,14- dihydroretinol. Has activity toward all-trans-retinol as substrate. Does not use all-trans-retinoic acid nor 9-cis, 11-cis or 13-cis-retinol isomers as substrates. May play a role in the metabolism of vitamin A (By similarity)
Function: Retinol saturase carrying out the saturation of the 13- 14 double bond of all-trans-retinol to produce all-trans-13,14- dihydroretinol. Has activity toward all-trans-retinol as substrate. Does not use all-trans-retinoic acid nor 9-cis, 11-cis or 13-cis-retinol isomers as substrates. May play a role in the metabolism of vitamin A (By similarity). {ECO:0000250}.
Induction: Down-regulated in mammary adenocarcinomas
Induction: Down-regulated in mammary adenocarcinomas. {ECO:0000269 PubMed:11753649}.
Similarity: Belongs to the carotenoid/retinoid oxidoreductase family. CrtISO subfamily
Similarity: Belongs to the carotenoid/retinoid oxidoreductase family. CrtISO subfamily. {ECO:0000305}.
Subcellular Location: Endoplasmic reticulum membrane {ECO:0000250}; Peripheral membrane protein .
Subcellular Location: Endoplasmic reticulum membrane {ECO:0000250}; Peripheral membrane protein {ECO:0000250}.
Tissue Specificity: Highly expressed in liver, kidney and heart
Tissue Specificity: Highly expressed in liver, kidney and heart. {ECO:0000269 PubMed:11753649}.
KEGG pathways: Retinol metabolism
GO function: all-trans-retinol 13,14-reductase activity (ISS); oxidoreductase activity (ISS)
GO process: oxidation-reduction process (ISS); retinol metabolic process (ISS)
GO component: endoplasmic reticulum membrane (ISS); nuclear membrane (ISS); nuclear outer membrane (ISS)